Pathway figure: Role of EZH2 in genomic signaling through canonical and non-canonical activity
Paper: Early Life Adverse Environmental Exposures Increase the Risk of Uterine Fibroid Development: Role of Epigenetic Regulation. Qiwei Yang, et al. Front Pharmacol. 2016;7:40. PMC4772696, F3
Candidate Homo sapiens genes, from OCR of the figure and alias matching: SUZ12, EED, TF

Caption: Role of EZH2 in genomic signaling through canonical and non-canonical activity. EZH2 confers long-term, heritable memory by sustaining silent gene expression states. In addition to its role as epigenetic modifier, EZH2 also works as transcriptional co-activators through non-canonical signaling pathway.
